# holin-like protein LrgB
KEGG ortholog K05339
Symbol: lrgB

Pathways:
* Two-component system (map02020)

Genes in model organisms:
* Bacillus subtilis subsp. subtilis 168: ysbB

Cross-references:
* COG: COG1346

References:
* Brunskill EW and Bayles KW. Identification of LytSR-regulated genes from Staphylococcus aureus. J Bacteriol 178:5810-2 (1996) PMID:8824633
* Chatfield CH et al. The putative autolysin regulator LytR in Streptococcus mutans plays a role in cell division and is growth-phase regulated. Microbiology 151:625-31 (2005) PMID:15699211
